(GlcNAc)2(Man)8(Asn)1 (cpd21702) in ModelSEED biochemistry

KEGG G10694

Formed in:
- H2O + (GlcNAc)2(Man)9(Asn)1 <=> D-Mannose + (GlcNAc)2(Man)8(Asn)1 (rxn39765)
- GDP-mannose + (GlcNAc)2(Man)9(Asn)1 <=> GDP + (GlcNAc)2(Man)8(Asn)1 (rxn39783)
Consumed in:
- GDP-mannose + (GlcNAc)2(Man)8(Asn)1 <=> GDP + (GlcNAc)2(Man)9(Asn)1 (rxn39916)